A glycan

## Properties
  Mass: 2224.1 (Cer)
  Composition: (Gal)5 (Glc)1 (GlcNAc)4 (LFuc)3 (Cer)1

Name of this glycan: (Gal)5 (Glc)1 (GlcNAc)4 (LFuc)3 (Cer)1
KEGG glycan G03984

## Cross-references
  CCSD
  GlyTouCan: G87564QI
  JCGGDB: JCGG-STR001640
